# Eugenol quinone methide
KEGG compound C20269

Properties:
Formula: C10H10O2
Exact mass: 162.0681
Mol weight: 162.18

Cross-references:
PubChem: 163312009
